Reaction: 2 isomaltose (MNXM1107787) = cyclobis-(1->3)-alpha-D-isomaltosyl (MNXM164692) + 2 H2O (WATER)
Mass and charge balanced.
Compounds:
- isomaltose (MNXM1107787; chebi:28189), C12H22O11, charge 0, SMILES OC[C@H]1O[C@H](OC[C@H]2OC(O)[C@H](O)[C@@H](O)[C@@H]2O)[C@H](O)[C@@H](O)[C@@H]1O
- cyclobis-(1->3)-alpha-D-isomaltosyl (MNXM164692; chebi:136822), C24H40O20, charge 0, SMILES OC[C@H]1O[C@@H]2OC[C@H]3O[C@H](O[C@@H]4[C@@H](O)[C@@H](OC[C@H]5O[C@H](O[C@H]([C@H]2O)[C@@H]1O)[C@H](O)[C@@H](O)[C@@H]5O)O[C@H](CO)[C@H]4O)[C@H](O)[C@@H](O)[C@@H]3O
- H2O (WATER; mnx:WATER), H2O, charge 0, SMILES [H]O[H]

The same reaction in each source database:
- KEGG: Cyclobis-1,6-alpha-nigerosyl + 2 H2O <=> 2 Isomaltose
- MetaCyc: cyclobis-(1->6)-alpha-nigerosyl + 2 H2O => 2 isomaltose
- Rhea: cyclobis-(1->3)-alpha-D-isomaltosyl + 2 H2O = 2 isomaltose
- ModelSEED: 2 H2O + cyclobis-(1->3)-alpha-isomaltosyl = 2 Brachiose

Names: 1,3-alpha-isomaltohydrolase (configuration-retaining); 1,3-alpha-isomaltosidase
EC numbers: 3.2.1.204 (1,3-alpha-isomaltosidase)
Source identifiers: KEGG R11788, MetaCyc RXN-18150, Rhea 24844, ModelSEED rxn45918
MetaNetX MNXR121442
